carlactone carboxylate (cpd30775) in ModelSEED biochemistry

formula C19H23O5, charge -1, mass 331.388; SMILES CC1=CC(O/C=C(\C=C\C2=C(C)CCCC2(C)C)C(=O)[O-])OC1=O; InChIKey WUBRWXCVIPHXLX-DQBULIGTSA-M

MetaCyc CPD-14651

Formed in:
- O2 + Acceptor + carlactone <=> H+ + Donor-H2 + carlactone carboxylate (rxn37742)
Consumed in:
- H+ + Acceptor + carlactone carboxylate <=> Donor-H2 + (+)-5-deoxystrigol (rxn37743)
- H+ + Acceptor + carlactone carboxylate <=> 5-Deoxystrigol + Donor-H2 (rxn46314)